CadR-PbrR regulon
Sphingobium japonicum UT26S, RegPrecise 3

Biological process: Lead resistance; Cadmium resistance
Effector: Lead ion, (Pb2+); Cadmium, ion (Cd2+)
Regulator family: MerR
Regulator locus tag: SJA_C1-05440
Regulog: CadR-PbrR - Sphingomonadales
Regulator type: Transcription factor
Regulation mode: activator
Size: 12 genes in 1 operons
Method: comparative genomics reconstruction; positions are relative to the first gene's start codon

Regulated operons:
- czcD-pbrT-SJA_C1-05410-czcC-czcB-czcA-SJA_C1-05370-SJA_C1-05360-SJA_C1-05350-PF02535-czcD2-cadA. Site: CTTCTACAGCGACTGGAGGTG at -35 (score 5.3). Genes: czcD (SJA_C1-05430): Co/Zn/Cd efflux protein; pbrT (SJA_C1-05420): Pb(II) uptake protein, ILT family; SJA_C1-05410: hypothetical protein; czcC (SJA_C1-05400): Heavy metal efflux RND outer membrane protein; czcB (SJA_C1-05390): Heavy metal efflux RND transporter, membrane fusion protein; czcA (SJA_C1-05380): Heavy metal efflux RND transmembrane protein; SJA_C1-05370: hypothetical protein; SJA_C1-05360: hypothetical protein; SJA_C1-05350: hypothetical protein; PF02535 (SJA_C1-05340): Putative metal transporter; czcD2 (SJA_C1-05330): Co/Zn/Cd efflux protein; cadA (SJA_C1-05320): Lead, cadmium, zinc and mercury transporting ATPase (EC 3.6.3.3).
